# NCOA2 (nuclear receptor coactivator 2)

Organism: Homo sapiens
Source: CollecTRI
Content: signed transcription factor to target gene interactions collected from curated and text-mined resources

Activated targets (10):
- FGB (fibrinogen beta chain): GEREDB; PMID 11418615
- SFTPB (surfactant protein B): ExTRI, GEREDB; PMID 10617585
- CD38 (CD38 molecule): GEREDB; PMID 19805480
- COL2A1 (collagen type II alpha 1 chain): GEREDB; PMID 20346402
- SERPINE1 (serpin family E member 1): ExTRI, GEREDB, NTNU curated; PMID 16423881
- PTGS2 (prostaglandin-endoperoxide synthase 2): ExTRI, NTNU curated; PMID 18945810
- SFTPA1 (surfactant protein A1): GEREDB; PMID 19264843
- HNF1A (HNF1 homeobox A): GEREDB; PMID 9812974
- PPARD (peroxisome proliferator activated receptor delta): GOA; PMID 15001550
- AR (androgen receptor): ExTRI, GEREDB, TRRUST; PMID 14662770, 16344550, 17079484, 18178153, 19305643

Targets with no sign in the literature, counted as activated by default (55):
- DNM1L (dynamin 1L): ExTRI; PMID 10454563
- ADIPOQ (adiponectin, C1Q and collagen domain containing): ExTRI; PMID 18584035
- POMC (proopiomelanocortin): ExTRI; PMID 12970370, 19321449
- SRC (SRC proto-oncogene, non-receptor tyrosine kinase): ExTRI; PMID 10454563, 19305643
- EGF (epidermal growth factor): ExTRI; PMID 14662770
- PDLIM7 (PDZ and LIM domain 7): ExTRI; PMID 22581837
- CARM1 (coactivator associated arginine methyltransferase 1): ExTRI; PMID 14966289, 15988012, 16344550
- DR1 (down-regulator of transcription 1): ExTRI; PMID 16492670
- MSH6 (mutS homolog 6): ExTRI; PMID 10454563, 11747826, 14662770
- PLAC1 (placenta associated 1): ExTRI; PMID 24304549
- AKT1 (AKT serine/threonine kinase 1): ExTRI; PMID 16951146
- UGT1A1 (UDP glucuronosyltransferase family 1 member A1): ExTRI; PMID 15557560
- NCOA2 (nuclear receptor coactivator 2): ExTRI; PMID 11923473, 14662770, 9250876
- FLII (FLII actin remodeling protein): ExTRI; PMID 15988012
- RRP8 (ribosomal RNA processing 8): ExTRI; PMID 14966289
- TNF (tumor necrosis factor): ExTRI; PMID 16483936, 19805480
- KAT2B (lysine acetyltransferase 2B): ExTRI; PMID 10809234
- PRKACA (protein kinase cAMP-activated catalytic subunit alpha): ExTRI; PMID 11923473, 23936147
- GRIP1 (glutamate receptor interacting protein 1): ExTRI; PMID 15698540, 16951146
- CCND1 (cyclin D1): ExTRI; PMID 21505052, 22581837
- KLRC3 (killer cell lectin like receptor C3): ExTRI; PMID 17395694
- CAV1 (caveolin 1): ExTRI; PMID 23936147
- BMAL1 (basic helix-loop-helix ARNT like 1): ExTRI; PMID 20211758
- TGFB1I1 (transforming growth factor beta 1 induced transcript 1): ExTRI; PMID 16141357
- CASP8AP2 (caspase 8 associated protein 2): ExTRI; PMID 12477726
- ESR1 (estrogen receptor 1): ExTRI; PMID 12630920
- EP300 (EP300 lysine acetyltransferase): ExTRI; PMID 14966289
- ERBB2 (erb-b2 receptor tyrosine kinase 2): ExTRI; PMID 20920219
- G6PC1 (glucose-6-phosphatase catalytic subunit 1): GEREDB; PMID 19039140
- GRIA2 (glutamate ionotropic receptor AMPA type subunit 2): GEREDB; PMID 17121843
- BCL2 (BCL2 apoptosis regulator): ExTRI; PMID 20664923
- NR1I3 (nuclear receptor subfamily 1 group I member 3): ExTRI; PMID 15557560
- CXCR4 (C-X-C motif chemokine receptor 4): ExTRI; PMID 23936147
- RAC3 (Rac family small GTPase 3): ExTRI; PMID 19305643
- VEGFD (vascular endothelial growth factor D): ExTRI; PMID 18199540
- TNFRSF1A (TNF receptor superfamily member 1A): ExTRI; PMID 15698540
- IL6 (interleukin 6): ExTRI; PMID 21474440
- UCP3 (uncoupling protein 3): GEREDB; PMID 21035760
- PPARA (peroxisome proliferator activated receptor alpha): ExTRI, NTNU curated; PMID 24811170
- CREBBP (CREB binding lysine acetyltransferase): ExTRI; PMID 11747826, 14966289, 16613851
- BCAS1 (brain enriched myelin associated protein 1): ExTRI; PMID 23936147
- POLR2F (RNA polymerase II, I and III subunit F): ExTRI; PMID 16254015
- PSMD4 (proteasome 26S subunit ubiquitin receptor, non-ATPase 4): ExTRI; PMID 10454563
- TNFSF14 (TNF superfamily member 14): ExTRI; PMID 17389641
- KMT5B (lysine methyltransferase 5B): ExTRI; PMID 19074285
- NCOA3 (nuclear receptor coactivator 3): ExTRI; PMID 19305643
- CYP3A4 (cytochrome P450 family 3 subfamily A member 4): ExTRI; PMID 18299335
- RARB (retinoic acid receptor beta): ExTRI; PMID 16613851
- TFF3 (trefoil factor 3): ExTRI; PMID 23936147
- NR1I2 (nuclear receptor subfamily 1 group I member 2): ExTRI; PMID 15557560
- SRA1 (steroid receptor RNA activator 1): ExTRI; PMID 19305643
- TAT (tyrosine aminotransferase): ExTRI; PMID 15459252
- EGFR (epidermal growth factor receptor): ExTRI; PMID 22581837
- BRPF1 (bromodomain and PHD finger containing 1): ExTRI; PMID 24258712
- ESRRG (estrogen related receptor gamma): ExTRI; PMID 19690166
